a 1-acyl-sn-glycero-2,3-cyclic phosphate (cpd38489) in ModelSEED biochemistry

formula C4H5O6PR, charge -1; SMILES *C(=O)OC[C@@H]1COP(=O)([O-])O1

ChEBI 143947

Formed in:
- a 1-acyl-sn-glycero-3-phosphocholine <=> Choline + a 1-acyl-sn-glycero-2,3-cyclic phosphate (rxn54914)
- a 1-acyl-sn-glycero-3-phosphoethanolamine <=> Aminoethanol + a 1-acyl-sn-glycero-2,3-cyclic phosphate (rxn54915)